Dasabuvir sodium hydrate
KEGG drug D10581
Also called: Dasabuvir sodium monohydrate; Exviera (TN)

Properties
Formula: C26H26N3O5S. Na. H2O
Exact mass: 533.1597
Mol weight: 533.57

Efficacy
Antiviral, NS5B polymerase inhibitor

Targets
HCV NS5B polymerase

Pathways of the targets
Viral genome structure (ko03230)
Viral replication (ko03240)
Hepatitis C (ko05160)

Class
Antiviral
DG03198  Anti-HCV agent
DG02000  HCV NS5B polymerase inhibitor

Classification
Anatomical Therapeutic Chemical (ATC) classification > J ANTIINFECTIVES FOR SYSTEMIC USE > J05 ANTIVIRALS FOR SYSTEMIC USE > J05A DIRECT ACTING ANTIVIRALS > J05AP Antivirals for treatment of HCV infections > J05AP09 Dasabuvir
Drug groups > Antiviral > DG03198  Anti-HCV agent > DG02000  HCV NS5B polymerase inhibitor > DG01886  Dasabuvir
Antimicrobials > Antivirals > Genome replication inhibitor > HCV NS5A/NS5B inhibitor
New drug approvals in Europe [br08329.html] > European public assessment reports (EPAR) authorised medicine

Comment
ATC code: J05AP09
Chemical structure group: DG01886

Cross-references
PubChem: 254741543
